SynGO synapse annotation of Ptprn2
GO-CAM causal activity model. Organism: Rattus norvegicus.
Rationale: phogrin were mainly located at presynaptic sites in axon terminals of basket cells establishing inhibitory synaptic contacts with the cell body of pyramidal cells.. Experimental description: M&M: Adult C5BL/6 wild-type mice were obtained from The Jackson Laboratory. Electron microscopic examination of immunoreactivity for phogrin in the mouse dorsal hippocampus

Annotated activities:
1. activity of Ptprn2 [electron microscopy, immunodetection assay: PMID 27630542]
   occurs in: presynapse [PMID 27630542]

Gene products: Ptprn2